# FGF6
Type: protein
Organism: Homo sapiens
Identifier: P10767
Protein name: Fibroblast growth factor 6

Targets:
1. FGF6 up-regulates FGFR2 by binding. PMID 8663044
2. FGF6 up-regulates FGFR4 by binding. PMID 1385111